# BCL2L1
Organism: Homo sapiens
Identifier: Q07817
Protein name: Bcl-2-like protein 1

Regulation collected from pathway and interaction resources:
- BAD (Bcl2-associated agonist of cell death) inhibits (majority of sources) or activates BCL2L1 [BioGRID, CA1, Cui2007, ELM, HINT, HPRD, HuRI, InnateDB, IntAct, KEGG, KEGG-MEDICUS, Lit-BM-17, MPPI, Macrophage, NetPath, SIGNOR, SPIKE, TCRcuration, Wang; PMID 11206074, 11494146, 8929531, 9305851, 9388232, 10611223, 10620799, 11077446, 11583631, 15131699, 15574335, 15694340, 15721256, 15897871, 18628207, 19427857, 19667065, 20603619, 20837658, 26264872, 26871637, 29997244, 31467278, 33961781, 37398436, 7834748, 9389483, 11483855, 16697956, 22705850, 25416956, 21988832, 25241761, 31515488, 32296183, 32814053, 12115603, 15705582, 26186194, 9824152, 9372935, 11907096, 16189514, 23109003]
- BCL2L11 (Bcl-2-like protein 11) inhibits BCL2L1 [Cui2007, HINT, HPRD, HuRI, IntAct, KEGG, KEGG-MEDICUS, Lit-BM-17, SIGNOR, SPIKE, Wang; PMID 11583631, 14596824, 15694340, 17525735, 19726685, 21671007, 23151250, 25907960, 28970875, 29149594, 33961781, 9731710, 10198631, 11859372, 16697956, 9430630, 32296183, 16260615, 17289999, 19427863, 20836993, 21199865, 22516262, 23245996, 26186194, 27013495, 18498746, 17145710]
- BAK1 (Bcl-2 homologous antagonist/killer) activates BCL2L1 [BioGRID, Cui2007, ELM, HINT, HPRD, HuRI, InnateDB, IntAct, Lit-BM-17, SPIKE, Wang; PMID 11175750, 34098062, 9020082, 10085290, 10224090, 11283018, 14596824, 15901672, 22515821, 27198225, 29997244, 31467278, 33961781, 37398436, 9027312, 15292519, 22705850, 16189514, 19060904, 23055042, 23680104, 31515488, 32296183, 32814053, 17446862, 20836993, 22516262]
- AKT1 (RAC-alpha serine/threonine-protein kinase) activates BCL2L1 [ACSN, Wang; PMID 10722653, 10949026, 11715018, 11756412, 11923280, 15169778, 15808505, 16697215, 17052453, 17680028, 18372248, 18570873, 18636226, 20138985, 20214616, 20398329, 20832730, 9812896]
- BECN1 (Beclin-1) acts on BCL2L1 [ARN, BioGRID, ELM, HINT, HPRD, InnateDB, IntAct, LMPID, Lit-BM-17, SPIKE; PMID 17659302, 18628207, 18641390, 19049976, 19713971, 9765397, 33931087, 17337444, 17446862, 19180116, 24141421, 30626284, 33961781, 24443581, 24115198, 22219388, 16713569]
- BID (BH3-interacting domain death agonist) inhibits BCL2L1 [DIP, HINT, HPRD, IntAct, Lit-BM-17, SIGNOR, SPIKE; PMID 24814347, 27159560, 11583631, 15574335, 15694340, 15721256, 25907960, 33961781, 16697956, 19074440, 25241761, 14963330, 17289999, 22464442, 9727492, 16189514]
- BIK (Bcl-2-interacting killer) inhibits BCL2L1 [BioGRID, Cui2007, HINT, HPRD, HuRI, InnateDB, IntAct, Lit-BM-17, SIGNOR, SPIKE, Wang; PMID 11342619, 15694340, 15721256, 26871637, 9027312, 12853473, 16697956, 9525867, 22705850, 16189514, 27107012, 31515488, 32296183, 7478623]
- BBC3 (Bcl-2-binding component 3, isoforms 1/2) inhibits BCL2L1 [Cui2007, HINT, HPRD, IntAct, KEGG, KEGG-MEDICUS, Lit-BM-17, SIGNOR, SPIKE, Wang; PMID 15574335, 15694340, 15721256, 16151013, 19074266, 23340338, 23929624, 33961781, 16697956, 17177603, 22516262, 28202514, 17145710]
- BBC3 (Bcl-2-binding component 3, isoforms 3/4) inhibits BCL2L1 [Cui2007, HINT, HPRD, IntAct, KEGG, KEGG-MEDICUS, Lit-BM-17, SIGNOR, SPIKE, Wang; PMID 15574335, 15694340, 15721256, 16151013, 19074266, 23340338, 23929624, 33961781, 16697956, 17177603, 22516262, 28202514, 17145710]
- PINK1 (Serine/threonine-protein kinase PINK1, mitochondrial) activates BCL2L1 [KEGG, PhosphoSite, Sparser; PMID 12633850, 17369848, 18974096, 20363734, 21840391, 22617334, 23953109, 24013390, 26188358, 27398719, 28486788, 31367011, 34064109]
- TP53 (Cellular tumor antigen p53) inhibits BCL2L1 [BioGRID, Cui2007, DIP, HINT, HPRD, IntAct, Lit-BM-17, SPIKE, Wang; PMID 24474649, 24814347, 12667443, 14963330, 16151013, 20837658, 30683842, 21900206, 26556313, 16713569]
- HRK (Activator of apoptosis harakiri) inhibits BCL2L1 [Cui2007, ELM, HINT, HPRD, IntAct, Lit-BM-17, SIGNOR, SPIKE, Wang; PMID 21731739, 14596824, 15031724, 15694340, 15721256, 9130713, 10075695, 16697956, 17145710]
- BMF (Bcl-2-modifying factor) inhibits BCL2L1 [Cui2007, HINT, HPRD, HuRI, IntAct, SPIKE, Wang; PMID 15694340, 15721256, 26871637, 37560128, 16697956, 25416956, 32296183, 11546872]
- STAT5A (Signal transducer and activator of transcription 5A) activates BCL2L1 [ACSN, SPIKE, Wang; PMID 10428030, 10428780, 10435632, 11756417, 19211554, 10652277, 11085453]
- BCL2 (Apoptosis regulator Bcl-2) inhibits BCL2L1 [Cui2007, HINT, HPRD, Lit-BM-17, Wang; PMID 18835031, 33961781, 11583631, 14980220, 26186194]
- MAPK8 (Mitogen-activated protein kinase 8) inhibits BCL2L1 [HPRD, InnateDB, KEGG, Lit-BM-17, PhosphoNetworks, PhosphoPoint, PhosphoSite, SIGNOR, SPIKE, iPTMnet, phosphoELM; PMID 15733859, 10617621, 12633850, 25241761, 18471544]
- NFKB1 (Nuclear factor NF-kappa-B p105 subunit) activates BCL2L1 [ACSN, Wang; PMID 10428030, 10428780, 10435632, 11756417, 19211554]
- PMAIP1 (Phorbol-12-myristate-13-acetate-induced protein 1) inhibits BCL2L1 [Cui2007, HINT, HPRD, IntAct, KEGG, KEGG-MEDICUS, Lit-BM-17, SPIKE, Wang; PMID 15694340, 21454712, 10807576, 15725726, 17145710]
- STAT5B (Signal transducer and activator of transcription 5B) activates BCL2L1 [ACSN, Wang; PMID 10428030, 10428780, 10435632, 11756417, 19211554]
- CASP9 (Caspase-9) acts on BCL2L1 [HPRD, Lit-BM-17, REACH, SPIKE; PMID 9539746, 25241761, 29242808, 16189514]
- BCAP31 (B-cell receptor-associated protein 31) activates BCL2L1 [BioGRID, CA1, Cui2007, HPRD, SPIKE, Wang; PMID 12594175, 9334338, 17145710]
- BNIP3L (BCL2/adenovirus E1B 19 kDa protein-interacting protein 3-like) inhibits BCL2L1 [Cui2007, HPRD, SPIKE, Wang; PMID 10467396, 9973195, 16189514]
- FKBP8 (Peptidyl-prolyl cis-trans isomerase FKBP8) activates BCL2L1 [HPRD, SPIKE; PMID 12510191, 15733859, 16189514]
- MAPK14 (Mitogen-activated protein kinase 14) acts on BCL2L1 [PhosphoSite, REACH, iPTMnet, phosphoELM; PMID 27398719, 28481930, 33498615]
- MTOR (Serine/threonine-protein kinase mTOR) acts on BCL2L1 [IntAct, Sparser; PMID 20080789, 23332779, 31921637]
- PLK1 (Serine/threonine-protein kinase PLK1) acts on BCL2L1 [PhosphoSite, REACH, iPTMnet, phosphoELM; PMID 27398719, 28481930, 33498615]
- PLK3 (Serine/threonine-protein kinase PLK3) activates BCL2L1 [PhosphoSite, REACH, RLIMS-P, SIGNOR, Sparser, dbPTM, iPTMnet; PMID 21336504, 21840391, 33498615]
- BNIP3 (BCL2/adenovirus E1B 19 kDa protein-interacting protein 3) inhibits BCL2L1 [Cui2007, HPRD, Lit-BM-17, SPIKE, Wang; PMID 10625696, 16189514]
- CDK1 (Cyclin-dependent kinase 1) inhibits BCL2L1 [PhosphoSite, SIGNOR, Sparser, dbPTM; PMID 31936510, 19917720]
- CDK2 (Cyclin-dependent kinase 2) activates BCL2L1 [REACH, RLIMS-P, SIGNOR, Sparser; PMID 27226901, 27239332]
- MOAP1 (Modulator of apoptosis 1) inhibits BCL2L1 [Cui2007, HPRD, SPIKE, Wang; PMID 11060313, 16713569]
- PRKN (E3 ubiquitin-protein ligase parkin) inhibits BCL2L1 [HINT, SIGNOR; PMID 28038320, 32088314]
- RAD9A (Cell cycle checkpoint control protein RAD9A) inhibits BCL2L1 [Cui2007, HPRD, Lit-BM-17, MPPI, SPIKE, Wang; PMID 10620799, 16189514]
- SIVA1 (Apoptosis regulatory protein Siva) inhibits BCL2L1 [BioGRID, CA1, Cui2007, HINT, HPRD, KEGG, SPIKE, Wang; PMID 14739602, 12011449]
- CAPN1 (Calpain-1 catalytic subunit) inhibits BCL2L1 [HPRD, SPIKE; PMID 12000759]
- CAPN2 (Calpain-2 catalytic subunit) inhibits BCL2L1 [SPIKE; PMID 12000759]
- CDKN2A (Tumor suppressor ARF) inhibits BCL2L1 [SPIKE; PMID 19049976]
- CDKN2A (Cyclin-dependent kinase inhibitor 2A) inhibits BCL2L1 [SPIKE; PMID 19049976]
- CRYAA (Alpha-crystallin A chain) inhibits BCL2L1 [Cui2007, HPRD, Wang; PMID 14752512]
- CRYAB (Alpha-crystallin B chain) inhibits BCL2L1 [Cui2007, HPRD, Wang; PMID 14752512]
- FUS (RNA-binding protein FUS) inhibits BCL2L1 [SPIKE; PMID 18471544]
- IKBKB (Inhibitor of nuclear factor kappa-B kinase subunit beta) inhibits BCL2L1 [SIGNOR; PMID 19488402]
- JUNB (Transcription factor JunB) inhibits BCL2L1 [SPIKE; PMID 11163237]
- MAPK9 (Mitogen-activated protein kinase 9) acts on BCL2L1 [PhosphoSite, iPTMnet, phosphoELM; PMID 10617621]
- RNF183 (E3 ubiquitin-protein ligase RNF183) inhibits BCL2L1 [SIGNOR; PMID 29507230]
- SPNS1 (Protein spinster homolog 1) inhibits BCL2L1 [HPRD, SPIKE; PMID 12815463]
- STAT3 (Signal transducer and activator of transcription 3) activates BCL2L1 [SPIKE, Wang; PMID 11994401]
- Signalling regulators without a cited paper, each activates BCL2L1: AKT2, ATF2, GATA1, IL2, IL2RB, IL2RG, JAK1, JAK3, JUN, LCK, MAPK1, MAPK3, NFKB2, NMI, PIK3CA, PIK3R1, PLAT, PRKACA, RELA, STAT1, STAT6 [Wang]; AKT3 [KEGG, Wang]
- Signalling regulators without a cited paper, each inhibits BCL2L1: CASP3 [Cui2007, Wang]; CTSC, LRP1, SMC3 [KEGG]
- Signalling regulators without a cited paper, each acts on BCL2L1: GSK3A, GSK3B, MAPKAPK2 [PhosphoSite, iPTMnet, phosphoELM]
- NFKB1 complex induces transcription of BCL2L1 [ExTRI, NTNU.Curated, TFactS, TRRUST; PMID 10430908, 10482545, 10585435, 10733571, 10925251, 10987817, 11319766, 11332715, 11450946, 12176906, 12226754, 12459462, 12649266, 14739605, 14978135, 15231833, 15611130, 15665303, 15756023, 15856023, 15986355, 16453001, 16904634, 17673602, 18191642, 18222423, 18223231, 19706766, 20066113, 20585448, 24566868, 9439816]
- NFKB1+NFKB2 complex induces transcription of BCL2L1 [ExTRI, NTNU.Curated, TFactS, TRRUST; PMID 10430908, 10482545, 10585435, 10733571, 10925251, 10987817, 11319766, 11332715, 11450946, 12176906, 12226754, 12459462, 12649266, 14739605, 14978135, 15231833, 15611130, 15665303, 15756023, 15856023, 15986355, 16453001, 16904634, 17673602, 18191642, 18222423, 18223231, 19706766, 20066113, 20585448, 24566868, 9439816]
- NFKB1+REL complex induces transcription of BCL2L1 [ExTRI, NTNU.Curated, TFactS, TRRUST; PMID 10430908, 10482545, 10585435, 10733571, 10925251, 10987817, 11319766, 11332715, 11450946, 12176906, 12226754, 12459462, 12649266, 14739605, 14978135, 15231833, 15611130, 15665303, 15756023, 15856023, 15986355, 16453001, 16904634, 17673602, 18191642, 18222423, 18223231, 19706766, 20066113, 20585448, 24566868, 9439816]
- NFKB1+RELA complex induces transcription of BCL2L1 [ExTRI, NTNU.Curated, TFactS, TRRUST; PMID 10430908, 10482545, 10585435, 10733571, 10925251, 10987817, 11319766, 11332715, 11450946, 12176906, 12226754, 12459462, 12649266, 14739605, 14978135, 15231833, 15611130, 15665303, 15756023, 15856023, 15986355, 16453001, 16904634, 17673602, 18191642, 18222423, 18223231, 19706766, 20066113, 20585448, 24566868, 9439816]
- NFKB1+RELB complex induces transcription of BCL2L1 [ExTRI, NTNU.Curated, TFactS, TRRUST; PMID 10430908, 10482545, 10585435, 10733571, 10925251, 10987817, 11319766, 11332715, 11450946, 12176906, 12226754, 12459462, 12649266, 14739605, 14978135, 15231833, 15611130, 15665303, 15756023, 15856023, 15986355, 16453001, 16904634, 17673602, 18191642, 18222423, 18223231, 19706766, 20066113, 20585448, 24566868, 9439816]
- NFKB2 complex induces transcription of BCL2L1 [ExTRI, NTNU.Curated, TFactS, TRRUST; PMID 10430908, 10482545, 10585435, 10733571, 10925251, 10987817, 11319766, 11332715, 11450946, 12176906, 12226754, 12459462, 12649266, 14739605, 14978135, 15231833, 15611130, 15665303, 15756023, 15856023, 15986355, 16453001, 16904634, 17673602, 18191642, 18222423, 18223231, 19706766, 20066113, 20585448, 24566868, 9439816]
- NFKB2+REL complex induces transcription of BCL2L1 [ExTRI, NTNU.Curated, TFactS, TRRUST; PMID 10430908, 10482545, 10585435, 10733571, 10925251, 10987817, 11319766, 11332715, 11450946, 12176906, 12226754, 12459462, 12649266, 14739605, 14978135, 15231833, 15611130, 15665303, 15756023, 15856023, 15986355, 16453001, 16904634, 17673602, 18191642, 18222423, 18223231, 19706766, 20066113, 20585448, 24566868, 9439816]
- NFKB2+RELA complex induces transcription of BCL2L1 [ExTRI, NTNU.Curated, TFactS, TRRUST; PMID 10430908, 10482545, 10585435, 10733571, 10925251, 10987817, 11319766, 11332715, 11450946, 12176906, 12226754, 12459462, 12649266, 14739605, 14978135, 15231833, 15611130, 15665303, 15756023, 15856023, 15986355, 16453001, 16904634, 17673602, 18191642, 18222423, 18223231, 19706766, 20066113, 20585448, 24566868, 9439816]
- NFKB2+RELB complex induces transcription of BCL2L1 [ExTRI, NTNU.Curated, TFactS, TRRUST; PMID 10430908, 10482545, 10585435, 10733571, 10925251, 10987817, 11319766, 11332715, 11450946, 12176906, 12226754, 12459462, 12649266, 14739605, 14978135, 15231833, 15611130, 15665303, 15756023, 15856023, 15986355, 16453001, 16904634, 17673602, 18191642, 18222423, 18223231, 19706766, 20066113, 20585448, 24566868, 9439816]
- REL complex induces transcription of BCL2L1 [ExTRI, NTNU.Curated, TFactS, TRRUST; PMID 10430908, 10482545, 10585435, 10733571, 10925251, 10987817, 11319766, 11332715, 11450946, 12176906, 12226754, 12459462, 12649266, 14739605, 14978135, 15231833, 15611130, 15665303, 15756023, 15856023, 15986355, 16453001, 16904634, 17673602, 18191642, 18222423, 18223231, 19706766, 20066113, 20585448, 24566868, 9439816]
- RELA complex induces transcription of BCL2L1 [ExTRI, NTNU.Curated, TFactS, TRRUST; PMID 10430908, 10482545, 10585435, 10733571, 10925251, 10987817, 11319766, 11332715, 11450946, 12176906, 12226754, 12459462, 12649266, 14739605, 14978135, 15231833, 15611130, 15665303, 15756023, 15856023, 15986355, 16453001, 16904634, 17673602, 18191642, 18222423, 18223231, 19706766, 20066113, 20585448, 24566868, 9439816]
- RELA+RELB complex induces transcription of BCL2L1 [ExTRI, NTNU.Curated, TFactS, TRRUST; PMID 10430908, 10482545, 10585435, 10733571, 10925251, 10987817, 11319766, 11332715, 11450946, 12176906, 12226754, 12459462, 12649266, 14739605, 14978135, 15231833, 15611130, 15665303, 15756023, 15856023, 15986355, 16453001, 16904634, 17673602, 18191642, 18222423, 18223231, 19706766, 20066113, 20585448, 24566868, 9439816]
- RELB complex induces transcription of BCL2L1 [ExTRI, NTNU.Curated, TFactS, TRRUST; PMID 10430908, 10482545, 10585435, 10733571, 10925251, 10987817, 11319766, 11332715, 11450946, 12176906, 12226754, 12459462, 12649266, 14739605, 14978135, 15231833, 15611130, 15665303, 15756023, 15856023, 15986355, 16453001, 16904634, 17673602, 18191642, 18222423, 18223231, 19706766, 20066113, 20585448, 24566868, 9439816]
- REL+RELA complex induces transcription of BCL2L1 [ExTRI, NTNU.Curated, TFactS, TRRUST; PMID 10430908, 10482545, 10585435, 10733571, 10925251, 10987817, 11319766, 11332715, 11450946, 12176906, 12226754, 12459462, 12649266, 14739605, 14978135, 15231833, 15611130, 15665303, 15756023, 15856023, 15986355, 16453001, 16904634, 17673602, 18191642, 18222423, 18223231, 19706766, 20066113, 20585448, 24566868, 9439816]
- REL+RELB complex induces transcription of BCL2L1 [ExTRI, NTNU.Curated, TFactS, TRRUST; PMID 10430908, 10482545, 10585435, 10733571, 10925251, 10987817, 11319766, 11332715, 11450946, 12176906, 12226754, 12459462, 12649266, 14739605, 14978135, 15231833, 15611130, 15665303, 15756023, 15856023, 15986355, 16453001, 16904634, 17673602, 18191642, 18222423, 18223231, 19706766, 20066113, 20585448, 24566868, 9439816]
- NFKB1 (Nuclear factor NF-kappa-B p105 subunit) activates (majority of sources) or inhibits BCL2L1 [ExTRI, KEGG, RegNetwork, TRED, TRRUST, DoRothEA confidence A; PMID 10585435, 10733571, 10925251, 11756417, 11992002, 12176906, 12226754, 14739605, 14978135, 15231833, 15756023, 15856023, 15986355, 16453001, 16904634, 17673602, 18222423, 18223231, 20066113, 9439816]
- RELA (Transcription factor p65) activates (majority of sources) or inhibits BCL2L1 [ExTRI, IntAct, KEGG, NTNU.Curated, RegNetwork, TFactS, TRED, TRRUST, DoRothEA confidence A; PMID 10585435, 10733571, 10925251, 12226754, 14739605, 14978135, 15231833, 15756023, 15856023, 15986355, 16453001, 16904634, 17673602, 18223231, 19706766, 20066113, 20585448, 21722408, 9439816]
- STAT3 (Signal transducer and activator of transcription 3) activates (majority of sources) or inhibits BCL2L1 [ExTRI, JASPAR, KEGG, NTNU.Curated, RegNetwork, TFactS, TRED, TRRUST, DoRothEA confidence A; PMID 11369651, 11850821, 15184887, 15469392, 15805299, 16384639, 16651438, 16912181, 17880940, 18222423, 18544087, 18790750, 20067773, 20069389, 20654581, 21172343, 21184768, 21344490, 21435102]
- STAT5A (Signal transducer and activator of transcription 5A) induces transcription of BCL2L1 [DoRothEA-A, ExTRI, KEGG, KEGG-MEDICUS, RegNetwork, SIGNOR, TFactS, TRED, TRRUST, DoRothEA confidence A; PMID 10428030, 10428780, 10435632, 10727459, 10964754, 10979976, 11731240, 11756417, 12946994, 15545372, 15626738, 16214938, 19339209, 20585448]
- TP53 (Cellular tumor antigen p53) inhibits (majority of sources) or activates BCL2L1 [ExTRI, GEREDB, KEGG, PAZAR, RegNetwork, TRED, TRRUST, DoRothEA confidence A; PMID 11713302, 11713584, 12705879, 18172861, 22869582, 23519249, 9000137, 9582400, 9989972]
- FOSB+JUN complex induces transcription of BCL2L1 [ExTRI, NTNU.Curated, TRRUST; PMID 11278399, 11332715, 15789036, 16911523]
- FOSB+JUNB complex induces transcription of BCL2L1 [ExTRI, NTNU.Curated, TRRUST; PMID 11278399, 11332715, 15789036, 16911523]
- FOSB+JUND complex induces transcription of BCL2L1 [ExTRI, NTNU.Curated, TRRUST; PMID 11278399, 11332715, 15789036, 16911523]
- FOSL1+JUN complex induces transcription of BCL2L1 [ExTRI, NTNU.Curated, TRRUST; PMID 11278399, 11332715, 15789036, 16911523]
- FOSL1+JUNB complex induces transcription of BCL2L1 [ExTRI, NTNU.Curated, TRRUST; PMID 11278399, 11332715, 15789036, 16911523]
- FOSL1+JUND complex induces transcription of BCL2L1 [ExTRI, NTNU.Curated, TRRUST; PMID 11278399, 11332715, 15789036, 16911523]
- FOSL2+JUN complex induces transcription of BCL2L1 [ExTRI, NTNU.Curated, TRRUST; PMID 11278399, 11332715, 15789036, 16911523]
- FOSL2+JUNB complex induces transcription of BCL2L1 [ExTRI, NTNU.Curated, TRRUST; PMID 11278399, 11332715, 15789036, 16911523]
- FOSL2+JUND complex induces transcription of BCL2L1 [ExTRI, NTNU.Curated, TRRUST; PMID 11278399, 11332715, 15789036, 16911523]
- FOS+JUN complex induces transcription of BCL2L1 [ExTRI, NTNU.Curated, TRRUST; PMID 11278399, 11332715, 15789036, 16911523]
- FOS+JUNB complex induces transcription of BCL2L1 [ExTRI, NTNU.Curated, TRRUST; PMID 11278399, 11332715, 15789036, 16911523]
- FOS+JUND complex induces transcription of BCL2L1 [ExTRI, NTNU.Curated, TRRUST; PMID 11278399, 11332715, 15789036, 16911523]
- JUN (Transcription factor Jun) induces transcription of BCL2L1 [ExTRI, NTNU.Curated, TRRUST, DoRothEA confidence D; PMID 11278399, 11332715, 15789036, 16911523]
- JUN complex induces transcription of BCL2L1 [ExTRI, NTNU.Curated, TRRUST; PMID 11278399, 11332715, 15789036, 16911523]
- JUNB complex induces transcription of BCL2L1 [ExTRI, NTNU.Curated, TRRUST; PMID 11278399, 11332715, 15789036, 16911523]
- JUNB+JUND complex induces transcription of BCL2L1 [ExTRI, NTNU.Curated, TRRUST; PMID 11278399, 11332715, 15789036, 16911523]
- JUND complex induces transcription of BCL2L1 [ExTRI, NTNU.Curated, TRRUST; PMID 11278399, 11332715, 15789036, 16911523]
- JUN+JUNB complex induces transcription of BCL2L1 [ExTRI, NTNU.Curated, TRRUST; PMID 11278399, 11332715, 15789036, 16911523]
- JUN+JUND complex induces transcription of BCL2L1 [ExTRI, NTNU.Curated, TRRUST; PMID 11278399, 11332715, 15789036, 16911523]
- AR (Androgen receptor) induces transcription of BCL2L1 [ExTRI, HTRIdb; PMID 18196538, 21310825, 20610535]
- CREB1 (Cyclic AMP-responsive element-binding protein 1) induces transcription of BCL2L1 [GEREDB, SIGNOR; PMID 11450946, 16205321, 18830594]
- ETS2 (Protein C-ets-2) induces transcription of BCL2L1 [ExTRI, NTNU.Curated; PMID 10082528, 19179380, 19411629]
- STAT5B (Signal transducer and activator of transcription 5B) induces transcription of BCL2L1 [ExTRI, KEGG, KEGG-MEDICUS, TFactS, TRRUST, DoRothEA confidence A; PMID 11756417, 20585448, 22729867]
- ETS1 (Protein C-ets-1) induces transcription of BCL2L1 [ExTRI, NTNU.Curated, PAZAR, DoRothEA confidence D; PMID 11278399, 19411629]
- FOXO1 (Forkhead box protein O1) induces transcription of BCL2L1 [ExTRI, GEREDB, NTNU.Curated; PMID 10871843, 15059979]
- GATA1 (Erythroid transcription factor) induces transcription of BCL2L1 [ExTRI, HTRI, HTRIdb, NTNU.Curated, DoRothEA confidence D; PMID 10381501, 17420275]
- HIF1A (Hypoxia-inducible factor 1-alpha) induces transcription of BCL2L1 [GEREDB, TFe, DoRothEA confidence A; PMID 17558861, 19211554]
- NR3C1 (Glucocorticoid receptor) induces transcription of BCL2L1 [ENCODE-proximal, ExTRI, NTNU.Curated; PMID 12637494, 21723861]
- STAT6 (Signal transducer and activator of transcription 6) induces transcription of BCL2L1 [ExTRI, GEREDB, KEGG, RegNetwork, TRED, DoRothEA confidence A; PMID 11369758, 12023955]
- BCL6 (B-cell lymphoma 6 protein) represses transcription of BCL2L1 [TFactS, TRRUST, DoRothEA confidence D; PMID 11777915]
- CEBPB (CCAAT/enhancer-binding protein beta) induces transcription of BCL2L1 [DoRothEA-A, GEREDB, HTRI, HTRIdb, TRRUST, DoRothEA confidence A; PMID 19043455]
- CTNNB1 (Catenin beta-1) induces transcription of BCL2L1 [TFactS; PMID 16339534]
- ETV6 (Transcription factor ETV6) represses transcription of BCL2L1 [ExTRI, NTNU.Curated; PMID 12960174]
- FOS (Protein c-Fos) induces transcription of BCL2L1 [PAZAR, TRRUST, DoRothEA confidence A; PMID 16911523]
- FOXP3 (Forkhead box protein P3) regulates transcription of BCL2L1 [HTRIdb; PMID 20554955]
- IKZF1 (DNA-binding protein Ikaros) represses transcription of BCL2L1 [ExTRI, NTNU.Curated; PMID 16873443]
- MTA1 (Metastasis-associated protein MTA1) induces transcription of BCL2L1 [TRRUST; PMID 11948399]
- MYB (Transcriptional activator Myb) induces transcription of BCL2L1 [GEREDB, HOCOMOCO, JASPAR, RegNetwork, TRED, DoRothEA confidence C; PMID 20142358]
- NR1I2 (Nuclear receptor subfamily 1 group I member 2) induces transcription of BCL2L1 [TRRUST, DoRothEA confidence D; PMID 16085054]
- NUPR1 (Nuclear protein 1) induces transcription of BCL2L1 [TRRUST; PMID 18690848]
- PAX3 (Paired box protein Pax-3) induces transcription of BCL2L1 [ExTRI, RegNetwork, TRED, TRRUST, DoRothEA confidence A; PMID 10871843]
- PAX4 (Paired box protein Pax-4) induces transcription of BCL2L1 [ExTRI, NTNU.Curated; PMID 17989064]
- PGR (Progesterone receptor) induces transcription of BCL2L1 [ExTRI, NTNU.Curated, RegNetwork, TRED, DoRothEA confidence D; PMID 21184768]
- PPARG (Peroxisome proliferator-activated receptor gamma) represses transcription of BCL2L1 [TRRUST, DoRothEA confidence D; PMID 14960510]
- REL (Proto-oncogene c-Rel) induces transcription of BCL2L1 [ExTRI, NTNU.Curated, RegNetwork, TRED, DoRothEA confidence D; PMID 11756417]
- REST (RE1-silencing transcription factor) induces transcription of BCL2L1 [ExTRI, NTNU.Curated; PMID 22668508]
- SREBF1 (Sterol regulatory element-binding protein 1) represses transcription of BCL2L1 [TRRUST, DoRothEA confidence D; PMID 16091421]
- TCF7 (Transcription factor 7) induces transcription of BCL2L1 [TFactS; PMID 16339534]
- Transcription factors without a cited paper, each induces transcription of BCL2L1: NFKB2 [KEGG, RegNetwork, TFactS, TRED, DoRothEA confidence A]
- Transcription factors without a cited paper, each regulates transcription of BCL2L1: STAT1 [JASPAR, KEGG, DoRothEA confidence C]
- hsa-let-7c-3p targets the mRNA of BCL2L1 [ncRDeathDB; PMID 20347499, 22917031, 23562878, 24400442]
- hsa-let-7c-5p targets the mRNA of BCL2L1 [miRDeathDB, miRTarBase, ncRDeathDB; PMID 20347499, 22917031, 23562878, 24400442]
- hsa-miR-491 targets the mRNA of BCL2L1 [miRDeathDB, miRTarBase, miRecords, ncRDeathDB; PMID 20039318, 23519249, 24747968, 25299770]
- hsa-miR-133a-3p targets the mRNA of BCL2L1 [miRTarBase, ncRDeathDB; PMID 23756231, 26276722]
- hsa-let-7g targets the mRNA of BCL2L1 [miRDeathDB, miRTarBase, ncRDeathDB; PMID 20347499]
- hsa-let-7g* targets the mRNA of BCL2L1 [miRDeathDB, ncRDeathDB; PMID 20347499]
- hsa-miR-1-3p targets the mRNA of BCL2L1 [ncRDeathDB; PMID 20956382]
- hsa-miR-1-5p targets the mRNA of BCL2L1 [ncRDeathDB; PMID 20956382]
- hsa-miR-122* targets the mRNA of BCL2L1 [ncRDeathDB; PMID 22312705]
- hsa-miR-122a;hsa-miR-122 targets the mRNA of BCL2L1 [ncRDeathDB; PMID 22312705]
- hsa-miR-1301-3p targets the mRNA of BCL2L1 [ncRDeathDB; PMID 22159405]
- hsa-miR-1301-5p targets the mRNA of BCL2L1 [ncRDeathDB; PMID 22159405]
- hsa-miR-133a-5p targets the mRNA of BCL2L1 [ncRDeathDB; PMID 23756231]
- hsa-miR-133b targets the mRNA of BCL2L1 [miRTarBase; PMID 26276722]
- hsa-miR-15a-3p targets the mRNA of BCL2L1 [ncRDeathDB; PMID 23353574]
- hsa-miR-203a-3p targets the mRNA of BCL2L1 [ncRDeathDB; PMID 21354697]
- hsa-miR-206 targets the mRNA of BCL2L1 [ncRDeathDB; PMID 20956382]
- hsa-miR-32-5p targets the mRNA of BCL2L1 [ncRDeathDB; PMID 25612549]
- hsa-miR-324-3p targets the mRNA of BCL2L1 [miRTarBase; PMID 27245778]
- hsa-miR-375-3p targets the mRNA of BCL2L1 [ncRDeathDB; PMID 24892549]
- hsa-miR-491-3p targets the mRNA of BCL2L1 [miRDeathDB, miRecords, ncRDeathDB; PMID 20039318]
- hsa-miR-548c-5p targets the mRNA of BCL2L1 [ncRDeathDB; PMID 23077462]
- hsa-miR-574-3p targets the mRNA of BCL2L1 [ncRDeathDB; PMID 23554959]
- hsa-miR-663b targets the mRNA of BCL2L1 [miRTarBase; PMID 32346421]
- 11228183 inhibits BCL2L1 [SIGNOR; PMID 17200714]
- 46930996 inhibits BCL2L1 [SIGNOR; PMID 23515850]
- INXS acts on BCL2L1 [ncRDeathDB; PMID 24992962]
- MALAT1 acts on BCL2L1 [ncRDeathDB; PMID 20937273]
- Phosphorylation at Thr47 by MAPK8 [KEA, PhosphoSite, phosphoELM; PMID 10617621]; MAPK9 [PhosphoSite, phosphoELM]
- Phosphorylation at Ser49 by PLK3 [PhosphoSite, REACH, RLIMS-P, SIGNOR, Sparser, dbPTM; PMID 21336504, 21840391, 33498615]
- Phosphorylation at Ser62 by MAPK14 [PhosphoSite, REACH, phosphoELM; PMID 27398719, 28481930, 33498615]; PLK1 [PhosphoSite, REACH, phosphoELM; PMID 27398719, 28481930, 33498615]; CDK1 [PhosphoSite, Sparser, dbPTM; PMID 31936510, 19917720]; MAPK8 [KEA, PhosphoNetworks, PhosphoSite, SIGNOR, phosphoELM; PMID 12633850]; PINK1 [PhosphoSite, Sparser; PMID 23953109]; MAPKAPK2 [PhosphoSite, phosphoELM]; GSK3B [PhosphoSite, phosphoELM]; GSK3A [PhosphoSite, phosphoELM]; MAPK9 [PhosphoSite, phosphoELM]
- Phosphorylation at Ser73 by CDK2 [REACH, RLIMS-P, SIGNOR, Sparser; PMID 27226901, 27239332]
- Phosphorylation at Thr115 by MAPK8 [KEA, PhosphoNetworks, PhosphoSite, phosphoELM; PMID 10617621]; MAPK9 [PhosphoSite, phosphoELM]
- Binding partners, no direction known: ANTXR1 [HPRD, SPIKE; PMID 11574549, 16189514]; AVEN [HPRD, Lit-BM-17; PMID 10949025]; BAG1 [HPRD, SPIKE; PMID 10467399, 16189514]; BCL2L1 [HINT, HPRD, Lit-BM-17; PMID 15131699, 17337444, 17572662, 19229915, 19726685, 21199865, 21366295, 21639858, 21744457, 22040025, 23340338, 23603658, 23929624, 24215352, 24456288, 24944740, 25313317, 25371206, 26813996, 29149594, 30626284, 31606346, 32961017, 32998881, 33062160, 33523649, 33904752, 35782728, 37560128, 9111042, 9130713, 21856303]; BCL2L12 [HPRD, SPIKE; PMID 11283018, 16189514]; CFLAR [HINT, HPRD, MPPI, SPIKE; PMID 10197438, 9326610, 16189514]; CLU [BioGRID, HINT, IntAct, Lit-BM-17; PMID 21527247, 21567405]; IKZF3 [HPRD, Lit-BM-17, SPIKE; PMID 11714801, 16189514]; KITLG [KEGG]; PPP1CA [HINT, HPRD, Lit-BM-17, SPIKE; PMID 12115603, 17274640, 17145710]; PPP1CC [Lit-BM-17, SPIKE; PMID 17274640, 17145710]; PSEN1 [HPRD, SPIKE; PMID 10446169, 16189514]; PSEN2 [HPRD, Lit-BM-17, SPIKE; PMID 10446169, 16189514]; RTN1 [HPRD, SPIKE; PMID 11126360, 16189514]; RTN4 [HPRD, SPIKE; PMID 11126360, 16189514]; TP53BP2 [DIP, DOMINO, HINT, Lit-BM-17; PMID 18719108, 21900206]

Intercellular roles and location: intracellular, receptor, transmembrane, transmembrane predicted
SIGNOR pathways: Acute Myeloid Leukemia; COVID-19 Causal Network; Malignant Melanoma; Mitochondrial Control of Apoptosis; SARS-COV APOPTOSIS
NetPath pathways: Interleukin-3 (IL-3); Interleukin-4 (IL-4); Tumor necrosis factor (TNF) alpha
SignaLink pathways: T-cell receptor; TNF pathway